A KEGG ortholog group

[Reactions catalysed]
* Eriodictyol + NADH + H+ <=> 3-Hydroxyphloretin + NAD+ (R13072)
* Naringenin + NADH + H+ <=> Phloretin + NAD+ (R13073)

[Pathways]
* Degradation of flavonoids (map00946)
* Metabolic pathways (map01100)

[Modules]
* Flavone degradation, luteolin/apigenin => DHCA/phloretate (M00967)

Name of this ortholog: flavanone/flavanol-cleaving reductase
KEGG ortholog K26178
Symbol: fcr

[Cross-references]
* COG: COG1902

[References]
* Braune A et al. An NADH-Dependent Reductase from Eubacterium ramulus Catalyzes the Stereospecific Heteroring Cleavage of Flavanones and Flavanonols. Appl Environ Microbiol 85:e01233-19 (2019) PMID:31375488
